C19orf48P (chromosome 19 open reading frame 48)
Signalling relations curated in SPIKE. Organism: Homo sapiens.

- Upstream: MYC activates (+) C19orf48P by transcription regulation. MYC putative target genes [Zeller 2006, PMID 17093053]